Indole-3-carboxylate (cpd21079) in ModelSEED biochemistry

formula C9H6NO2, charge -1, mass 161.0; SMILES O=C([O-])c1c[nH]c2ccccc12; InChIKey KMAKOBLIOCQGJP-UHFFFAOYSA-M

Synonyms: 1H-indole-3-carboxylate; Indole-3-carboxylic acid

KEGG C19837; MetaCyc CPD-13135; ChEBI 62448

Formed in:
- Indole-3-carbaldehyde => Indole-3-carboxylate (rxn22528)
- Indoleacetate <=> Indole-3-carboxylate (rxn22529)
- H2O + O2 + Indole-3-carbaldehyde => H2O2 + H+ + Indole-3-carboxylate (rxn54588)
Consumed in:
- H+ + Indole-3-carboxylate => CO2 + indol (rxn16330, EC 4.1.1.92)